TAS2R46
Organism: Homo sapiens
Protein name: Taste receptor type 2 member 46

Ligands in cell-cell communication lists:
1. (-)-alpha-Narcotine: listed by MetaLinksDB; metabolite binding; score 900
2. (±)-alpha-Narcotine: listed by MetaLinksDB; metabolite binding; score 900
3. 2-Ethylpyrazine: listed by MetaLinksDB; metabolite binding; score 900
4. AGT (Angiotensinogen): listed by NicheNet v1; predicted
5. APLN (Apelin): listed by NicheNet v1; predicted
6. Amygdalin: listed by MetaLinksDB; metabolite binding; score 911
7. Arbutin: listed by MetaLinksDB; metabolite binding; score 900
8. C5 (Complement C5): listed by NicheNet v1; predicted
9. CCL19 (C-C motif chemokine 19): listed by NicheNet v1; predicted
10. CCL20 (C-C motif chemokine 20): listed by NicheNet v1; predicted
11. CCL21 (C-C motif chemokine 21): listed by NicheNet v1; predicted
12. CCL25 (C-C motif chemokine 25): listed by NicheNet v1; predicted
13. CCL27 (C-C motif chemokine 27): listed by NicheNet v1; predicted
14. CCL28 (C-C motif chemokine 28): listed by NicheNet v1; predicted
15. CCL5 (C-C motif chemokine 5): listed by NicheNet v1; predicted
16. CORT (Cortistatin): listed by NicheNet v1; predicted
17. CXCL10 (C-X-C motif chemokine 10): listed by NicheNet v1; predicted
18. CXCL11 (C-X-C motif chemokine 11): listed by NicheNet v1; predicted
19. CXCL12 (Stromal cell-derived factor 1): listed by NicheNet v1; predicted
20. CXCL13 (C-X-C motif chemokine 13): listed by NicheNet v1; predicted
21. CXCL16 (C-X-C motif chemokine 16): listed by NicheNet v1; predicted
22. CXCL2 (C-X-C motif chemokine 2): listed by NicheNet v1; predicted
23. CXCL3 (C-X-C motif chemokine 3): listed by NicheNet v1; predicted
24. CXCL5 (C-X-C motif chemokine 5): listed by NicheNet v1; predicted
25. CXCL6 (C-X-C motif chemokine 6): listed by NicheNet v1; predicted
26. CXCL9 (C-X-C motif chemokine 9): listed by NicheNet v1; predicted
27. Coumarin: listed by MetaLinksDB; metabolite binding; score 900
28. GAL (Galanin peptides): listed by NicheNet v1; predicted
29. INSL5 (Insulin-like peptide INSL5): listed by NicheNet v1; predicted
30. Isohumulone A: listed by MetaLinksDB; metabolite binding; score 900
31. NPY (Pro-neuropeptide Y): listed by NicheNet v1; predicted
32. PDYN (Proenkephalin-B): listed by NicheNet v1; predicted
33. PENK (Proenkephalin-A): listed by NicheNet v1; predicted
34. PF4 (Platelet factor 4): listed by NicheNet v1; predicted
35. PMCH (Pro-MCH): listed by NicheNet v1; predicted
36. PNOC (Prepronociceptin): listed by NicheNet v1; predicted
37. POMC (Pro-opiomelanocortin): listed by NicheNet v1; predicted
38. PPBP (Platelet basic protein): listed by NicheNet v1; predicted
39. PPY (Pancreatic polypeptide prohormone): listed by NicheNet v1; predicted
40. PYY (Peptide YY): listed by NicheNet v1; predicted
41. Quassin: listed by MetaLinksDB; metabolite binding; score 900
42. RLN3 (Relaxin-3): listed by NicheNet v1; predicted
43. SAA1 (Serum amyloid A-1 protein): listed by NicheNet v1; predicted
44. SST (Somatostatin): listed by NicheNet v1; predicted